Relations of Homo sapiens Hydroxybupropion in Comparative Toxicogenomics Database, through Pathway Commons

Hydroxybupropion is produced from bupropion [PMID 3107223, 3931955, 6406469, 9378846, 11454731, 15081921].